Ccd1-Axin complex
Mus musculus, CORUM

The authors showed that Ccd1 competes against MEKK1 binding to Axin in a dose-dependent manner, although MEKK1 and Ccd1 bind to separate regions far apart in Axin.

Functions: JNK cascade
Purification: anti tag coimmunoprecipitation
Reference: PMID 15262978

Subunits (2):
- Axin1 (axin 1): Axin-1
- Dixdc1 (DIX domain containing 1): Dixin
